Xylem, root
Arabidopsis thaliana, GreenCells

Tissue: root

Markers from single-cell data (lncRNA) (56):
- ATHA_LNC000596
- STRG.14647
- AT2G21187 (ncRNA)
- STRG.14766
- STRG.18713
- STRG.5095
- EL0097
- AT1G04753 (ncRNA)
- STRG.21711
- STRG.13682
- AT2G26355 (ncRNA)
- STRG.6642
- STRG.20123
- STRG.2890
- STRG.8749
- AT1G29785 (ncRNA)
- STRG.10384
- STRG.11353
- STRG.6848
- ATHA_LNC000568
- STRG.9278
- STRG.10968
- STRG.5933
- ATHA_LNC000566
- ATHA_LNC000143
- ATHA_LNC000647
- ATHA_LNC000373
- STRG.19419
- EL0181
- ATHA_LNC000287
- AT3G06325 (ncRNA)
- AT1G06002 (ncRNA)
- STRG.17604
- STRG.14212
- ATHA_LNC000532
- STRG.7041
- ATHA_LNC000163
- ATHA_LNC000339
- STRG.15255
- ATHA_LNC000226
- AT3G06355 (ncRNA)
- ATHA_LNC000288
- EL0191
- ATHA_LNC000485
- STRG.4663
- AT5G02055 (ncRNA)
- AT3G05655 (ncRNA)
- AT4G07070 (ncRNA)
- AT5G02645 (ncRNA)
- AT5G09125 (ncRNA)
- EL0105
- AT1G25098 (ncRNA)
- ATHA_LNC000689
- AT2G04435 (ncRNA)
- AT2G35945 (ncRNA)
- AT1G04183 (ncRNA)
